Metabolic pathway showing the reactions involved in drought stress response at day 13: Red and blue arrows represent active reactions in drought and control, respectively
Drought Stress Responses in Context-Specific Genome-Scale Metabolic Models of Arabidopsis thaliana. Ratklao Siriwach, et al. Metabolites. 2020 Apr;10(4):159. PMC7241242, F8

Metabolic pathway showing the reactions involved in drought stress response at day 13: Red and blue arrows represent active reactions in drought and control, respectively. The thickness of arrows represents fold-change values. Metabolites: αGlc, alpha-D-glucose; αGlc6P, alpha-D-glucose 6-phosphate; βF6P, beta-D-fructose 6-phosphate; Fruc1,6P, fructose 1,6-bisphosphate; G3P, glyceraldehyde 3-phosphate; PEP, phosphoenolpyruvate; PYR, pyruvate; AcCoA, acetyl-CoA; OAA, oxaloacetate; CIT, citrate; Ser, serine; 3HP, 3-hydroxypyruvate; CAA, cis-aconitate; ISO, isocitrate; MDR, monodehydroascorbate; Glu, glutamate; αGlc1P, alpha-D-glucose 1-phosphate; ADPglu, ADP-glucose; Amy, amylose; Mal, maltose. Reactions: PGI, alpha-D-Glucose 6-phosphate ketol-isomerase (R02740_c and R02470_p); FPK, beta-D-Fructose 1,6-bisphosphate 1-phosphohydrolase (R04780_c and R04780_p); ALDOA, fructose-bisphosphate aldolase (R01070N_c and R01070N_p); SGAT, serine- glyoxylate aminotransferase (R00588_x); HPR, hydroxypyruvate reductase (R01388_x); ICL, isocitrate hydro-lyase (R01900_x); CL, citrate hydro-lyase (R01325_x); PD, pyruvate dehydrogenase (R00209_m); CS, citrate synthase (R00351_m); MDHAR, NADH: monodehydroascorbate oxidoreductase (R00095_c and R00095_tmx); AGPase, ADP-glucose pyrophosphorylase (R00948_p); SS, starch synthase (R02421_p); GP, glucan phosphorylase (R02111_p); GM, 1,4-alpha-D-glucan maltohydrolase (R02112N_p); AG, 4-alpha-glucanotransferase (R05196N_p); Ex2, water transporter; Ex6, glutamate transporter; Ex10, serine transporter; TCP1, glucose translocator between cytoplasm and plastid; TCP8, triose phosphate translocator between cytoplasm and plastid; TCM1, pyruvate translocator between cytoplasm and mitochondrion; TCM17, CO2 translocator between cytoplasm and mitochondrion; TCX2, Serine translocator between cytoplasm and peroxisome; TCX13, glycerate translocator between cytoplasm and peroxisome; TCX14, Citrate transporter between cytoplasm and peroxisome.

Possible Homo sapiens genes, matched automatically to the figure's text: TCP1, HPR, CS, CIT
